One subsystem of Ankrah2021 - Genome scale metabolic model of Drosophila gut microbe Acetobacter tropicalis (BioModels MODEL2002040004), a genome-scale metabolic model of Acetobacter tropicalis: 138 reactions.

Boundary reactions, extracellular, leaves the system: L-alanyl-L-glutamate; L-alanyl-L-threonine; Glycyl-L-asparagine; Glycyl-L-aspartate; Gly-Cys; Glycyl-L-glutamate; Glycylleucine; Glycylphenylalanine; Glycylproline; Glycyl-L-tyrosine; D-Alanine; L-Alanine; L-Arginine; L-Asparagine; L-Aspartate; L-Cysteine; L-Glutamine; L-Glutamate; Glycine; L-Histidine; L-Isoleucine; L-Leucine; L-Lysine; D-Methionine; L-Methionine; L-Phenylalanine; L-Proline; D-Serine; L-Serine; L-Threonine; L-Tryptophan; L-Tyrosine; L-Valine; Nitrite; Nitrate; Urea; Taurine; Glycine betaine; Ornithine; butanesulfonate; ethanesulfonate; Hexanesulfonate; Isethionic acid; L-Cysteate; L-methionyl-L-alanine; methanesulfonate; Putrescine; Spermidine; sulfoacetate; Thiosulfate; (R)-Propane-1,2-diol; meso-2,6-Diaminoheptanedioate; Acetaldehyde; Acetate; Acetol; R Acetoin; S Acetoin; 2-Oxoglutarate; L-Arabinose; (S,S)-2,3-Butanediol; Citrate; Ethanolamine; Ethanol; Formaldehyde; Formate; Fumarate; D-Galactose; D-Gluconate; Glycerol; Glycolate; D-Lactate; L-Lactate; D-Malate; L-Malate; Maltose; Maltohexaose; Maltopentaose; Maltotriose; Maltotetraose; D-Mannose; Methylglyoxal; Orotate; Succinate; Sucrose; Succinyl-CoA; Trehalose; D-Xylose; arsenite; Cobinamide; Cob(I)alamin; Cadmium; CO2; Cu+; Hydrogen sulfide; Hg2+; Lead; 5-Methylthio-D-ribose; Adenosine; Allantoin; Cytidine; Deoxyadenosine; Deoxycytidine; dUMP; Deoxyuridine; Hypoxanthine; Inosine; L-Methionine Sulfoxide; Uracil; Uridine; Xanthine; Adenosylcobalamin; Biotin; Nicotinamide D-ribonucleotide; Pyridoxine 5-phosphate; (R)-Pantothenate; Riboflavin; 5,6,7,8-Tetrahydrofolate; Thiamin.
Boundary reactions, extracellular, both ways: Ammonium; Sulfate; D-Glucose; Calcium; Chloride; Co2+; Cu2+; Fe2+; Fe3+; H+; H2O; potassium; magnesium; Mn2+; Molybdate; Sodium; nickel; O2; Phosphate; Zinc.

Subsystem: Exchange